# hsa-miR-221-5p

Organism: Homo sapiens
Source: miRTarBase
Content: experimentally tested microRNA to target interactions; genes are those of the organism named

Repressed targets with strong evidence (11):
- CD96 (CD96 molecule): Luciferase reporter assay, Western blotting, qRT-PCR (site UUUGUGUAACCUGAGGCCAGGAU); PMID 36499501
- CDKN1B (cyclin dependent kinase inhibitor 1B): Co-immunoprecipitation, Chromatin immunoprecipitation, qRT-PCR, Western blot; PMID 26153983
- CDKN1C (cyclin dependent kinase inhibitor 1C): Co-immunoprecipitation, Chromatin immunoprecipitation, qRT-PCR, Western blot; PMID 26153983
- GREM1 (gremlin 1, DAN family BMP antagonist): Luciferase reporter assay, qRT-PCR (site GCCAAATCCAGGTGCACCCAGCATGTCCTA); PMID 33962391
- IL1B (interleukin 1 beta): Luciferase reporter assay, qRT-PCR, ELISA (site AUCUCCUGUCCAUCAGCCAGGAC); PMID 33201565
- IL6R (interleukin 6 receptor): Luciferase reporter assay, qRT-PCR, Western blot (site UGCCAGG, AUGGUCC); PMID 26645045
- MBD2 (methyl-CpG binding domain protein 2): ChIP-seq, In situ hybridization, Luciferase reporter assay, Microarray, qRT-PCR, Western blot (site agcugaGCUUUUGAUGCCAGGu, agcugaGCUUUUGGGCGGGCCu); PMID 23770133
- PRF1 (perforin 1): Luciferase reporter assay, Western blotting, qRT-PCR (site CAGAUCACAGCUUCAGCCAGGAG); PMID 36499501
- RUNX2 (RUNX family transcription factor 2): Luciferase reporter assay, qRT-PCR, Western blot; PMID 28123639
- SLC25A15 (solute carrier family 25 member 15): Luciferase reporter assay, qRT-PCR; PMID 31733095
- ZNRD2 (zinc ribbon domain containing 2): qRT-PCR, Western blot; PMID 25955843

Weak evidence from CLASH, PMID 23622248 (3):
- GATAD2B (GATA zinc finger domain containing 2B)
- RPL15 (ribosomal protein L15)
- SGSM1 (small G protein signaling modulator 1)

Weak evidence from HITS-CLIP, PMID 19536157 (13):
ADCYAP1, BKGD, BRMS1, CABP4, ERO1A, HAUS5, KANSL3, MRPS16, NDUFAF3, RAD18, RIMKLA, TFAP2B, VKORC1L1

Weak evidence from HITS-CLIP, PMID 23313552 (23):
- ALG14 (ALG14 UDP-N-acetylglucosaminyltransferase subunit)
- CARD8 (caspase recruitment domain family member 8)
- DNAJC10 (DnaJ heat shock protein family (Hsp40) member C10)
- DTWD2 (DTW motif tRNA-uridine aminocarboxypropyltransferase 2)
- ENPP1 (ectonucleotide pyrophosphatase/phosphodiesterase 1)
- FBXL3 (F-box and leucine rich repeat protein 3)
- FNBP1 (formin binding protein 1)
- HAS2 (hyaluronan synthase 2)
- IHO1 (interactor of HORMAD1 1)
- JARID2 (jumonji and AT-rich interaction domain containing 2)
- KCNK6 (potassium two pore domain channel subfamily K member 6)
- LGSN (lengsin, lens protein with glutamine synthetase domain)
- LPP (LIM domain containing preferred translocation partner in lipoma)
- LRTOMT (leucine rich transmembrane and O-methyltransferase domain containing)
- PGM2L1 (phosphoglucomutase 2 like 1)
- RNF24 (ring finger protein 24)
- SAMD8 (sterile alpha motif domain containing 8)
- TMEM70 (transmembrane protein 70)
- TVP23C (trans-golgi network vesicle protein 23 homolog C)
- ZNF70 (zinc finger protein 70)
- ZNF749 (zinc finger protein 749)
- ZSCAN22 (zinc finger and SCAN domain containing 22)
- ZSWIM7 (zinc finger SWIM-type containing 7)

Weak evidence from HITS-CLIP, PMID 23824327 (32):
- AGTRAP (angiotensin II receptor associated protein)
- AVPR1A (arginine vasopressin receptor 1A)
- CLIC5 (CLIC family member 5)
- CYP1A2 (cytochrome P450 family 1 subfamily A member 2)
- ERCC6L (ERCC excision repair 6 like DNA helicase)
- F2RL3 (F2R like thrombin or trypsin receptor 3)
- FBXO31 (F-box protein 31)
- FZD2 (frizzled class receptor 2)
- KCNJ11 (potassium inwardly rectifying channel subfamily J member 11)
- LRRTM2 (leucine rich repeat transmembrane neuronal 2)
- MACF1 (microtubule actin crosslinking factor 1)
- MYLK3 (myosin light chain kinase 3)
- MYPN (myopalladin)
- NPHP3 (nephrocystin 3)
- NUDT3 (nudix hydrolase 3)
- PIWIL1 (piwi like RNA-mediated gene silencing 1)
- POLR3F (RNA polymerase III subunit F)
- PRR13 (proline rich 13)
- PTAFR (platelet activating factor receptor)
- RPL27A (ribosomal protein L27a)
- TOMM40 (translocase of outer mitochondrial membrane 40)
- TRAPPC2 (trafficking protein particle complex subunit 2)
- UFM1 (ubiquitin fold modifier 1)
- UNC5B (unc-5 netrin receptor B)
- UROS (uroporphyrinogen III synthase)
- YIPF4 (Yip1 domain family member 4)
- ZBTB8B (zinc finger and BTB domain containing 8B)
- ZC2HC1C (zinc finger C2HC-type containing 1C)
- ZDHHC24 (zDHHC palmitoyltransferase 24)
- ZNF234 (zinc finger protein 234)
- ZNF486 (zinc finger protein 486)
- ZNF556 (zinc finger protein 556)

Weak evidence from HITS-CLIP, PMID 27418678 (1):
MPI

Weak evidence from HITS-CLIP, PMID 28735896 (1):
SLX4

Weak evidence from PAR-CLIP, PMID 20371350 (12):
- AASDHPPT (aminoadipate-semialdehyde dehydrogenase-phosphopantetheinyl transferase)
- CCDC71L (coiled-coil domain containing 71 like)
- CCNT1 (cyclin T1)
- CKAP2L (cytoskeleton associated protein 2L)
- EFEMP2 (EGF-like fibulin extracellular matrix protein 2)
- ITGB1 (integrin subunit beta 1)
- MTMR3 (myotubularin related protein 3)
- P2RX3 (purinergic receptor P2X 3)
- PRRC2C (proline rich coiled-coil 2C)
- QSER1 (glutamine and serine rich 1)
- REPS1 (RALBP1 associated Eps domain containing 1)
- STAT2 (signal transducer and activator of transcription 2)

Weak evidence from PAR-CLIP, PMID 21572407 (2):
PABPC1, TMEM101

Weak evidence from PAR-CLIP, PMID 22012620 (8):
ANKRD49 SLC8A3 UGDH HNRNPA1 BCL2L2 ERI1 BAK1 SLC1A7

Weak evidence from PAR-CLIP, PMID 23446348 (15):
GTF3C6, SBNO1, ZNF345, YOD1, SAR1A, LTAP1, RRAGD, SLC39A10, CREBZF, PRNP, DNAH17, MRM3, ARK2N, PARP1, NUP50

Weak evidence from PAR-CLIP, PMID 23592263 (5):
- HES7 (hes family bHLH transcription factor 7)
- LDOC1 (LDOC1 regulator of NFKB signaling)
- MUC17 (mucin 17, cell surface associated)
- SDC4 (syndecan 4)
- ZDHHC6 (zDHHC palmitoyltransferase 6)

Weak evidence from PAR-CLIP, PMID 26701625 (9):
- ABL1 (ABL proto-oncogene 1, non-receptor tyrosine kinase)
- ARHGDIA (Rho GDP dissociation inhibitor alpha)
- CTSA (cathepsin A)
- GRB2 (growth factor receptor bound protein 2)
- KLHDC10 (kelch domain containing 10)
- PDXK (pyridoxal kinase)
- RCOR1 (REST corepressor 1)
- SEPTIN4 (septin 4)
- TOR2A (torsin family 2 member A)

Weak evidence from PAR-CLIP, PMID 27292025 (14):
C21orf58 DSC3 GINM1 IFITM3 IMP4 NANOG PDE7A PLEKHG2 PRIM1 PROSER3 RRP15 SMIM17 ZNF324B ZNF878
